Source: MetaCyc pathway diagram

Processes:
1. trp + H+ => tryptamine + CO2
   catalysed by: tryptophan decarboxylase; tryptophan decarboxylase (needs or is activated by PLP) (inhibited by tryptamine, D-tryptophan, p-chloromercuribenzoate); PsiD; L-tryptophan decarboxylase (needs or is activated by PLP) (inhibited by tryptamine); Tdc; AADC; tryptophan decarboxylase (needs or is activated by PLP) (inhibited by iodoacetate, Hg2+, phenylhydrazine, borohydride, hydrogen cyanide); DDC (needs or is activated by PLP) (inhibited by carbidopa)
2. O2 + H+ + NAD(P)H + tryptamine => NAD(P)+ + serotonin + H2O
   catalysed by: tryptamine 5-hydroxylase [endoplasmic reticulum membrane]
3. 4-coumaroyl-CoA + serotonin => H+ + coenzyme A + p-coumaroylserotonin
   catalysed by: serotonin N-hydroxycinnamoyltransferase (inhibited by tyramine)
4. serotonin + feruloyl-CoA => coenzyme A + H+ + feruloylserotonin
   catalysed by: serotonin N-hydroxycinnamoyltransferase (inhibited by tyramine)
5. trans-caffeoyl-CoA + serotonin => coenzyme A + H+ + caffeoylserotonin
   catalysed by: serotonin N-hydroxycinnamoyltransferase (inhibited by tyramine)
6. (E)-cinnamoyl-CoA + serotonin => H+ + coenzyme A + cinnamoylserotonin
   catalysed by: serotonin N-hydroxycinnamoyltransferase (inhibited by tyramine)

The pathway described above is: hydroxycinnamic acid serotonin amides biosynthesis

Identifier: PWY-5473
